Curated chemical-gene interactions, Comparative Toxicogenomics Database
Organism: Rattus norvegicus

The compound results in increased expression of protein:
- Cyp1a1 (PMID 8902619)
- Cyp1a2 (PMID 7553614)

The compound results in increased expression of mRNA:
- Cyp1a2 (PMID 7553614)

Interactions in context:
- lead nitrate inhibits the reaction [the compound results in increased expression of CYP1A1 protein] (PMID 8902619)
- lead nitrate inhibits the reaction [the compound results in increased expression of CYP1A2 mRNA] (PMID 8902619)
- lead nitrate inhibits the reaction [the compound results in increased expression of CYP1A2 protein] (PMID 8902619)

Compound: 2-methoxy-4-aminoazobenzene (MeSH C053767)
